(R)-Acetoin
KEGG compound C00810
Also called: (R)-2-Acetoin; (R)-3-Hydroxy-2-butanone; (R)-Dimethylketol; (R)-3-Hydroxybutan-2-one; (3R)-3-Hydroxybutan-2-one

Properties:
  Formula: C4H8O2
  Exact mass: 88.0524
  Mol weight: 88.11

Reactions:
  (R)-Acetoin + NAD+ <=> Diacetyl + NADH + H+ (R02855, EC 1.1.1.303)
  (R)-Acetoin + NADP+ <=> Diacetyl + NADPH + H+ (R02856)
  (R,R)-Butane-2,3-diol + NAD+ <=> (R)-Acetoin + NADH + H+ (R02946, EC 1.1.1.4)
  (S)-2-Acetolactate <=> (R)-Acetoin + CO2 (R02948, EC 4.1.1.5)
  (R)-Acetoin <=> (S)-Acetoin (R02949, EC 5.1.2.4)
  meso-2,3-Butanediol + NAD+ <=> (R)-Acetoin + NADH + H+ (R10505, EC 1.1.1.-)
  (R)-Acetoin + CoA + NAD+ <=> Acetaldehyde + Acetyl-CoA + NADH + H+ (R13177, EC 2.3.1.190)

Pathways:
  Butanoate metabolism (map00650)
  C5-Branched dibasic acid metabolism (map00660)
  Biosynthesis of secondary metabolites (map01110)
  2-Oxocarboxylic acid metabolism (map01210)

Classification:
  Lipids > FA  Fatty acyls > FA12 Oxygenated hydrocarbons

Comment:
  Acetoin
  (S)-Acetoin

Cross-references:
  CAS: 53584-56-8
  PubChem: 4068
  ChEBI: 15686
  LIPIDMAPS: LMFA12000064
  PDB-CCD: HBR[PDBj]
  J-GLOBAL: J2.623I
